# carminomycin 4-O-methyltransferase
EC 2.1.1.292
Class: Transferases > Transferring one-carbon groups > Methyltransferases
Systematic name: S-adenosyl-L-methionine:carminomycin 4-O-methyltransferase
Also called: DnrK; DauK

## Reaction
- S-adenosyl-L-methionine + carminomycin = S-adenosyl-L-homocysteine + daunorubicin

## Reactions in KEGG
- 13-Deoxycarminomycin + S-Adenosyl-L-methionine <=> 13-Deoxydaunorubicin + S-Adenosyl-L-homocysteine (R06687)
- Carminomycin + S-Adenosyl-L-methionine <=> Daunorubicin + S-Adenosyl-L-homocysteine (R06693)

## Substrates
- S-adenosyl-L-methionine; carminomycin

## Products
- S-adenosyl-L-homocysteine; daunorubicin

## Pathways
- Biosynthesis of type II polyketide products (map01057)
- Biosynthesis of secondary metabolites (map01110)

## Comment
- The enzymes from the Gram-positive bacteria Streptomyces sp. C5 and Streptomyces peucetius are involved in the biosynthesis of the anthracycline daunorubicin. In vitro the enzyme from Streptomyces sp. C5 also catalyses the 4-O-methylation of 13-dihydrocarminomycin, rhodomycin D and 10-carboxy-13-deoxycarminomycin [3].

## Orthologs
- carminomycin 4-O-methyltransferase (dnrK, dauK, K15954)

## History
- EC 2.1.1.292 created 2013

## References
- Connors NC and Strohl WR. Partial purification and properties of carminomycin 4-O-methyltransferase from Streptomyces sp. strain C5. J Gen Microbiol 139 Pt 6:1353-62 (1993) PMID:8360627
- Jansson A et al. Crystal structure of a ternary complex of DnrK, a methyltransferase in daunorubicin biosynthesis, with bound products. J Biol Chem 279:41149-56 (2004) PMID:15273252
- Dickens ML et al. In vivo and in vitro bioconversion of epsilon-rhodomycinone glycoside to doxorubicin: functions of DauP, DauK, and DoxA. J Bacteriol 179:2641-50 (1997) PMID:9098063
